Pathway figure: Key pathways involved in hepatocellular carcinoma metastasis
Paper: Decoding Hepatocellular Carcinoma Metastasis: Molecular Mechanisms, Targeted Therapies, and Potential Biomarkers. Ke Wei, et al. Curr Issues Mol Biol. 2025 Apr;47(4). PMC12025613, F1
Automatic matches of the figure's words to Homo sapiens gene names (unchecked): GLI3, GLI2, MTOR, APC, GH2, CTNNB1, SMAD6, TGFBR1, SMAD2, SMAD3, MST1

Caption: Key pathways involved in hepatocellular carcinoma metastasis. (a) Wnt/β-catenin pathway: Upon activation of the canonical Wnt/β-catenin pathway, Wnt proteins bind to receptors, forming a complex that recruits degradation complexes to the cell membrane. This results in the accumulation of β-catenin in the cytoplasm and its subsequent translocation to the nucleus. (b) TGF-β/Smad Pathway: The binding of the TGF-β ligand to TGFβRI leads to the phosphorylation of TGFβRI, after which SMAD2 and SMAD3 form a transcriptional complex with SMAD4. This complex then translocates to the nucleus, where it binds to DNA and regulates the expression of target genes in collaboration with various cofactors. SMAD6 and SMAD7 act as negative regulators in the TGF-β/Smad signaling pathway. (c) EGFR/PI3K/AKT/mTOR pathway: EGFR binds to ligands such as EGF, causing receptor dimerization and phosphorylation. Phosphorylated EGFR recruits PIK3, which, once activated, phosphorylates membrane lipid PIP2. PIP2 subsequently binds and activates Akt. PTEN dephosphorylates PI3K lipid products, negatively regulating the PI3K/AKT/mTOR pathway. (d) JAK/STAT pathway: Various cytokines and growth factors activate the JAK/STAT pathway. Activated JAKs phosphorylate each other and subsequently phosphorylate STAT3 molecules. Phosphorylated STAT3 forms dimers that translocate to the nucleus, acting as transcription factors to regulate gene expression. (e) Hippo-YAP/TAZ pathway: MST1/2 kinases bind SAV1 to form a complex that phosphorylates LATs1/2. Phosphorylated LATs1/2 inhibit the transcriptional coactivators YAP/TAZ, confining them to the cytoplasm or promoting their degradation. When the Hippo-YAP/TAZ pathway is inhibited, YAP/TAZ translocates to the nucleus, where they interact with transcription factors such as TEAD to initiate gene expression. (f) Hedgehog (Hh) pathway: Hh ligands bind to the transmembrane receptor Ptch, releasing the inhibition on SMO. Activated SMO initiates a signaling cascade in the cytoplasm, ultimately activating the Gli transcription factors. (g) Notch pathway: Jagged or Delta-like ligands bind to the Notch receptor, inducing structural changes. γ-secretase mediates receptor cleavage, releasing the Notch intracellular domain (NICD). NICD translocates to the nucleus and binds transcription factor complexes, activating downstream gene transcription. Raf family, initiating a signal transduction cascade. “P” stands for phosphorylation
